Escherichia coli str. B substr. BL21(DE3) (BioModels MODEL2408040002): Inositol phosphate metabolism
Organism: Escherichia coli
2 reactions and 2 genes.
The model assigns no subsystems; reactions are grouped by the KEGG pathway of their KEGG reaction, so a group may be only a fragment of its pathway.

- H2O + 1D-myo-Inositol 1-phosphate -> Myo-Inositol + Phosphate in the cytosol. Myo-inositol 1-phosphatase (EC 3.1.3.25), encoded by suhB [ECD_02425].
- Dihydroxyacetone phosphate <-> Glyceraldehyde 3-phosphate in the cytosol. Triose-phosphate isomerase (EC 5.3.1.1), encoded by tpiA [ECD_03804].

Genes: suhB, tpiA